Tmem231 (MGI:MGI:2685024)
Organism: Mus musculus
Type: Gene Ontology causal activity model

Annotated activities:
- Tmem231 acts causally upstream of or within neuroepithelial cell differentiation [mutant phenotype: PMID 22179047]
- Tmem231 acts causally upstream of or within cilium assembly (occurs in fibroblast) [mutant phenotype: PMID 22179047]
- Tmem231 acts causally upstream of or within smoothened signaling pathway [mutant phenotype: PMID 22179047]
- Tmem231 acts causally upstream of or within embryonic digit morphogenesis [mutant phenotype: PMID 22179047]
- Tmem231 acts causally upstream of or within regulation of protein localization [mutant phenotype: PMID 22179047]
- Tmem231 acts causally upstream of or within camera-type eye development [mutant phenotype: PMID 22179047]
- Tmem231 acts causally upstream of or within vasculature development [mutant phenotype: PMID 22179047]
- Tmem231 acts causally upstream of or within in utero embryonic development [mutant phenotype: PMID 22179047]
- Tmem231 has protein binding; input Tmem17 [physical interaction: PMID 22179047]
- Tmem231 has protein binding; input Kctd10 [physical interaction: PMID 22179047]
- Tmem231 has protein binding; input B9d2 [physical interaction: PMID 22179047]
- Tmem231 has protein binding; input Tctn2 [physical interaction: PMID 22179047]
- Tmem231 has protein binding; input Mks1 [physical interaction: PMID 22179047]
- Tmem231 has protein binding; input Tctn1 [physical interaction: PMID 22179047]
- Tmem231 has protein binding; input Ahi1 [physical interaction: PMID 22179047]
- Tmem231 has protein binding; input Cc2d2a [physical interaction: PMID 22179047]
- Tmem231 has protein binding; input B9d1 [physical interaction: PMID 22179047]
Other statements:
- Tmem231 (located in ciliary transition zone) [direct assay: PMID 22179047]
- Tmem231 (located in membrane) [direct assay: PMID 22179047]
- Tmem231 (part of MKS complex) [direct assay: PMID 22179047]